MNXR125954: D-amino-acid:(acceptor) oxidoreductase (deaminating)

Reaction: AH2 + NH4(+) + 2-Oxo acid = A + a D-alpha-amino acid + H2O
Not balanced or not checked.
EC numbers: 1.4.99.1 (Transferred entry: 1.4.99.6)

The same reaction in each source database:
- ModelSEED rxn07196 (D-amino-acid:(acceptor) oxidoreductase (deaminating); R07166): H2O + A + D-Amino acid = NH3 + AH2 + 2-Oxo acid
